SNORD121A (Homo sapiens): relations recorded in Comparative Toxicogenomics Database

SNORD121A is affected by aflatoxin B1 [PMID 27153756].